Curated chemical-gene interactions, Comparative Toxicogenomics Database (part 2 of 2)
Organism: Homo sapiens

- the compound affects creatinine metabolic process, in Serum (PMID 21179201)
- [the compound affects creatinine metabolic process] which results in increased abundance of Creatinine, in Serum (PMID 21179201)
- the compound results in decreased hydrogen peroxide biosynthetic process, in Hep G2 Cells (PMID 24451003)
- cobaltous chloride inhibits the reaction [the compound results in decreased hydrogen peroxide biosynthetic process], in Hep G2 Cells (PMID 24451003)
- the compound affects leukocyte homeostasis, in T-Lymphocytes (PMID 27806875)
- the compound inhibits the reaction [Tamoxifen promotes the reaction [Oleic Acid results in increased lipid droplet formation]], in Hep G2 Cells (PMID 38191086)
- [Dexamethasone co-treated with ascorbate-2-phosphate co-treated with beta-glycerophosphoric acid co-treated with the compound] affects lipid oxidation, in Bone and Bones, Cell Line, Tumor (PMID 22940495)
- [[Dexamethasone co-treated with ascorbate-2-phosphate co-treated with beta-glycerophosphoric acid co-treated with the compound] affects lipid oxidation] which affects the abundance of Thiobarbituric Acid Reactive Substances, in Bone and Bones, Cell Line, Tumor (PMID 22940495)
- the compound results in increased negative regulation of T-helper 1 cell cytokine production, in CD4-Positive T-Lymphocytes (PMID 21179201)
- CAT protein inhibits the reaction [[Dexamethasone co-treated with ascorbate-2-phosphate co-treated with beta-glycerophosphoric acid co-treated with the compound] results in increased positive regulation of alkaline phosphatase activity], in Bone and Bones, Cell Line, Tumor (PMID 22940495)
- [Dexamethasone co-treated with ascorbate-2-phosphate co-treated with beta-glycerophosphoric acid co-treated with the compound] results in increased positive regulation of alkaline phosphatase activity, in Bone and Bones, Cell Line, Tumor (PMID 22940495)
- PARG mRNA promotes the reaction [[Dexamethasone co-treated with ascorbate-2-phosphate co-treated with beta-glycerophosphoric acid co-treated with the compound] results in increased positive regulation of alkaline phosphatase activity], in Bone and Bones, Cell Line, Tumor (PMID 22940495)
- PARP1 mRNA promotes the reaction [[Dexamethasone co-treated with ascorbate-2-phosphate co-treated with beta-glycerophosphoric acid co-treated with the compound] results in increased positive regulation of alkaline phosphatase activity], in Bone and Bones, Cell Line, Tumor (PMID 22940495)
- benzyloxycarbonylvalyl-alanyl-aspartyl fluoromethyl ketone inhibits the reaction [[Dexamethasone co-treated with ascorbate-2-phosphate co-treated with beta-glycerophosphoric acid co-treated with the compound] results in increased positive regulation of apoptotic process], in Bone and Bones, Cell Line, Tumor (PMID 22940495)
- CAT protein inhibits the reaction [[Dexamethasone co-treated with ascorbate-2-phosphate co-treated with beta-glycerophosphoric acid co-treated with the compound] results in increased positive regulation of apoptotic process], in Bone and Bones, Cell Line, Tumor (PMID 22940495)
- CAT protein inhibits the reaction [[Dexamethasone co-treated with ascorbate-2-phosphate co-treated with beta-glycerophosphoric acid co-treated with the compound] results in increased positive regulation of apoptotic process], in Chorion, Mesenchymal Stem Cells, Cells, Cultured (PMID 22940495)
- [Dexamethasone co-treated with ascorbate-2-phosphate co-treated with beta-glycerophosphoric acid co-treated with the compound] results in increased positive regulation of apoptotic process, in Bone and Bones, Cell Line, Tumor (PMID 22940495)
- [Dexamethasone co-treated with ascorbate-2-phosphate co-treated with beta-glycerophosphoric acid co-treated with the compound] results in increased positive regulation of apoptotic process, in Chorion, Mesenchymal Stem Cells, Cells, Cultured (PMID 22940495)
- Glutathione inhibits the reaction [[Dexamethasone co-treated with ascorbate-2-phosphate co-treated with beta-glycerophosphoric acid co-treated with the compound] results in increased positive regulation of apoptotic process], in Bone and Bones, Cell Line, Tumor (PMID 22940495)
- N-(oxo-5,6-dihydrophenanthridin-2-yl)-N,N-dimethylacetamide hydrochloride promotes the reaction [[Dexamethasone co-treated with ascorbate-2-phosphate co-treated with beta-glycerophosphoric acid co-treated with the compound] results in increased positive regulation of apoptotic process], in Chorion, Mesenchymal Stem Cells, Cells, Cultured (PMID 22940495)
- PARG mRNA affects the reaction [[Dexamethasone co-treated with ascorbate-2-phosphate co-treated with beta-glycerophosphoric acid co-treated with the compound] results in increased positive regulation of apoptotic process], in Bone and Bones, Cell Line, Tumor (PMID 22940495)
- PARP1 mRNA inhibits the reaction [[Dexamethasone co-treated with ascorbate-2-phosphate co-treated with beta-glycerophosphoric acid co-treated with the compound] results in increased positive regulation of apoptotic process], in Bone and Bones, Cell Line, Tumor (PMID 22940495)
- PARP1 mRNA promotes the reaction [[Dexamethasone co-treated with ascorbate-2-phosphate co-treated with beta-glycerophosphoric acid co-treated with the compound] results in increased positive regulation of apoptotic process], in Bone and Bones, Cell Line, Tumor (PMID 22940495)
- CAT protein inhibits the reaction [[Dexamethasone co-treated with ascorbate-2-phosphate co-treated with beta-glycerophosphoric acid co-treated with the compound] results in increased positive regulation of biomineral tissue development], in Bone and Bones, Cell Line, Tumor (PMID 22940495)
- CAT protein inhibits the reaction [[Dexamethasone co-treated with ascorbate-2-phosphate co-treated with beta-glycerophosphoric acid co-treated with the compound] results in increased positive regulation of biomineral tissue development], in Chorion, Mesenchymal Stem Cells, Cells, Cultured (PMID 22940495)
- [Dexamethasone co-treated with ascorbate-2-phosphate co-treated with beta-glycerophosphoric acid co-treated with the compound] results in increased positive regulation of biomineral tissue development, in Bone and Bones, Cell Line, Tumor (PMID 22940495)
- [Dexamethasone co-treated with ascorbate-2-phosphate co-treated with beta-glycerophosphoric acid co-treated with the compound] results in increased positive regulation of biomineral tissue development, in Chorion, Mesenchymal Stem Cells, Cells, Cultured (PMID 22940495)
- Glutathione inhibits the reaction [[Dexamethasone co-treated with ascorbate-2-phosphate co-treated with beta-glycerophosphoric acid co-treated with the compound] results in increased positive regulation of biomineral tissue development], in Bone and Bones, Cell Line, Tumor (PMID 22940495)
- N-(oxo-5,6-dihydrophenanthridin-2-yl)-N,N-dimethylacetamide hydrochloride inhibits the reaction [[Dexamethasone co-treated with ascorbate-2-phosphate co-treated with beta-glycerophosphoric acid co-treated with the compound] results in increased positive regulation of biomineral tissue development], in Chorion, Mesenchymal Stem Cells, Cells, Cultured (PMID 22940495)
- PARG mRNA inhibits the reaction [[Dexamethasone co-treated with ascorbate-2-phosphate co-treated with beta-glycerophosphoric acid co-treated with the compound] results in increased positive regulation of biomineral tissue development], in Bone and Bones, Cell Line, Tumor (PMID 22940495)
- PARP1 mRNA promotes the reaction [[Dexamethasone co-treated with ascorbate-2-phosphate co-treated with beta-glycerophosphoric acid co-treated with the compound] results in increased positive regulation of biomineral tissue development], in Bone and Bones, Cell Line, Tumor (PMID 22940495)
- the compound promotes the reaction [Cladribine results in increased positive regulation of cell death], in MCF-7 Cells (PMID 21801466)
- the compound promotes the reaction [Decitabine results in increased positive regulation of cell death], in MCF-7 Cells (PMID 21801466)
- the compound promotes the reaction [fludarabine results in increased positive regulation of cell death], in MCF-7 Cells (PMID 21801466)
- the compound results in increased positive regulation of cell death, in Mammary Glands, Human, Cell Line, Tumor (PMID 21801466)
- Cladribine promotes the reaction [the compound results in increased positive regulation of cell death], in MCF-7 Cells (PMID 21801466)
- Decitabine promotes the reaction [the compound results in increased positive regulation of cell death], in MCF-7 Cells (PMID 21801466)
- fludarabine promotes the reaction [the compound results in increased positive regulation of cell death], in MCF-7 Cells (PMID 21801466)
- [Dexamethasone co-treated with ascorbate-2-phosphate co-treated with beta-glycerophosphoric acid co-treated with the compound] affects positive regulation of hydrogen peroxide biosynthetic process, in Bone and Bones, Cell Line, Tumor (PMID 22940495)
- [Dexamethasone co-treated with ascorbate-2-phosphate co-treated with beta-glycerophosphoric acid co-treated with the compound] results in increased positive regulation of NAD+ ADP-ribosyltransferase activity, in Bone and Bones, Cell Line, Tumor (PMID 22940495)
- PARG mRNA inhibits the reaction [[Dexamethasone co-treated with ascorbate-2-phosphate co-treated with beta-glycerophosphoric acid co-treated with the compound] results in increased positive regulation of NAD+ ADP-ribosyltransferase activity], in Bone and Bones, Cell Line, Tumor (PMID 22940495)
- PARP1 mRNA promotes the reaction [[Dexamethasone co-treated with ascorbate-2-phosphate co-treated with beta-glycerophosphoric acid co-treated with the compound] results in increased positive regulation of NAD+ ADP-ribosyltransferase activity], in Bone and Bones, Cell Line, Tumor (PMID 22940495)
- CAT protein inhibits the reaction [[Dexamethasone co-treated with ascorbate-2-phosphate co-treated with beta-glycerophosphoric acid co-treated with the compound] results in increased positive regulation of necrotic cell death], in Bone and Bones, Cell Line, Tumor (PMID 22940495)
- [Dexamethasone co-treated with ascorbate-2-phosphate co-treated with beta-glycerophosphoric acid co-treated with the compound] results in increased positive regulation of necrotic cell death, in Bone and Bones, Cell Line, Tumor (PMID 22940495)
- [Dexamethasone co-treated with ascorbate-2-phosphate co-treated with beta-glycerophosphoric acid co-treated with the compound] results in increased positive regulation of necrotic cell death, in Chorion, Mesenchymal Stem Cells, Cells, Cultured (PMID 22940495)
- Glutathione inhibits the reaction [[Dexamethasone co-treated with ascorbate-2-phosphate co-treated with beta-glycerophosphoric acid co-treated with the compound] results in increased positive regulation of necrotic cell death], in Bone and Bones, Cell Line, Tumor (PMID 22940495)
- PARG mRNA inhibits the reaction [[Dexamethasone co-treated with ascorbate-2-phosphate co-treated with beta-glycerophosphoric acid co-treated with the compound] results in increased positive regulation of necrotic cell death], in Bone and Bones, Cell Line, Tumor (PMID 22940495)
- PARP1 mRNA promotes the reaction [[Dexamethasone co-treated with ascorbate-2-phosphate co-treated with beta-glycerophosphoric acid co-treated with the compound] results in increased positive regulation of necrotic cell death], in Bone and Bones, Cell Line, Tumor (PMID 22940495)
- [Dexamethasone co-treated with ascorbate-2-phosphate co-treated with beta-glycerophosphoric acid co-treated with the compound] results in increased positive regulation of osteoblast differentiation, in Bone and Bones, Cell Line, Tumor (PMID 22940495)
- [Dexamethasone co-treated with ascorbate-2-phosphate co-treated with beta-glycerophosphoric acid co-treated with the compound] results in increased positive regulation of osteoblast differentiation, in Chorion, Mesenchymal Stem Cells, Cells, Cultured (PMID 22940495)
- the compound results in increased positive regulation of response to drug, in Musculoskeletal System (PMID 25299349)
- [the compound results in increased positive regulation of response to drug] which results in increased susceptibility to Raloxifene Hydrochloride, in Musculoskeletal System (PMID 25299349)
- the compound results in increased positive regulation of T-helper 2 cell cytokine production, in CD4-Positive T-Lymphocytes (PMID 21179201)
- the compound affects potassium ion homeostasis, in Serum (PMID 21179201)
- [the compound affects potassium ion homeostasis] which results in increased abundance of Potassium, in Serum (PMID 21179201)
- CAT protein inhibits the reaction [[Dexamethasone co-treated with ascorbate-2-phosphate co-treated with beta-glycerophosphoric acid co-treated with the compound] results in increased protein poly-ADP-ribosylation], in Bone and Bones, Cell Line, Tumor (PMID 22940495)
- [Dexamethasone co-treated with ascorbate-2-phosphate co-treated with beta-glycerophosphoric acid co-treated with the compound] results in increased protein poly-ADP-ribosylation, in Bone and Bones, Cell Line, Tumor (PMID 22940495)
- PARG mRNA inhibits the reaction [[Dexamethasone co-treated with ascorbate-2-phosphate co-treated with beta-glycerophosphoric acid co-treated with the compound] results in increased protein poly-ADP-ribosylation], in Bone and Bones, Cell Line, Tumor (PMID 22940495)
- PARP1 mRNA promotes the reaction [[Dexamethasone co-treated with ascorbate-2-phosphate co-treated with beta-glycerophosphoric acid co-treated with the compound] results in increased protein poly-ADP-ribosylation], in Bone and Bones, Cell Line, Tumor (PMID 22940495)
- [epigallocatechin gallate affects regulation of cellular metabolic process] which results in increased abundance of the compound, in HT29 Cells (PMID 32512070)
- the compound affects regulation of cytokine production involved in inflammatory response, in Skin (PMID 28576736)
- the compound affects regulation of phosphorus metabolic process, in Serum (PMID 21179201)
- [the compound affects regulation of phosphorus metabolic process] which results in increased abundance of Phosphorus, in Serum (PMID 21179201)
- the compound affects sodium ion homeostasis, in Serum (PMID 21179201)
- [the compound affects sodium ion homeostasis] which results in increased abundance of Sodium, in Serum (PMID 21179201)
- the compound inhibits the reaction [Tamoxifen promotes the reaction [[Oleic Acid affects triglyceride metabolic process] which results in increased abundance of Triglycerides]], in Hep G2 Cells (PMID 38191086)
- VDR protein affects the reaction [the compound inhibits the reaction [Tamoxifen promotes the reaction [[Oleic Acid affects triglyceride metabolic process] which results in increased abundance of Triglycerides]]], in Hep G2 Cells (PMID 38191086)
- the compound results in increased vitamin D3 metabolic process, in Serum (PMID 21179201, 21525520)
- [the compound results in increased vitamin D3 metabolic process] which results in increased abundance of 1,25-dihydroxyvitamin D, in Serum (PMID 21179201)
- [the compound results in increased vitamin D3 metabolic process] which results in increased abundance of 25-hydroxyvitamin D, in Serum (PMID 21179201, 21525520)
- the compound results in increased wound healing involved in inflammatory response, in Skin (PMID 28576736)

Compound: Cholecalciferol (MeSH D002762)
